New developments in the Induction and Antiviral Effectors of Type I Interferon
New developments in the Induction and Antiviral Effectors of Type I Interferon. Su-Yang Liu, et al. Curr Opin Immunol. ;23(1):10.1016/j.coi.2010.11.003. PMC3822007, F1

TANK-binding kinase-1 (TBK1) is the primary IRF3 activating kinase. IRF3 is activated by phosphorylation, after which is translocates to the nucleus and induce Interferon gene transcription. DNA induction of this pathway may occur by RNA Polymerase III (RNAP3) transcription of abundant DNA into RNA, which can then function as a RIG-I substrate. RIG-I is well known in RNA induction pathways to signal through CARDIF, a mitochondrial adaptor to TRAF3 and downstream to TBK1. In addition, DAI has been found to recognize DNA and induce signals downstream to TBK1. Further studies may reveal new receptors that are either parallel or a more primary receptor for DNA that either DAI or RNAP3. However, STING has recently been found to be an ER associated multi-membrane protein that is required for signaling by these nucleic acid receptors, potentially by serving as a signaling docking and coordination center. In addition, TLR2 has recently been found to induce IRF3 activation in inflammatory monocytes by signaling from endosomal compartments. Finally, LRRFIP1 has recently been found to respond to cytoplasmic nucleic acids and signal to induce β-catenin phosphorylation. Phosphorylated β-catenin translocate to the nucleus and is recruited to interferon promoters to activate CBP/p300 that then induce acetylation and activation of the interferon promoter in a mechanism whose importance is still being dissected.

Automatic matches of the figure's words to Homo sapiens gene names (unchecked): TBK1, IRF3, CTNNB1, TRAF3
Automatic matches of the figure's words to Mus musculus gene names (unchecked): Tbk1, Irf3, Ctnnb1, Rf, Traf3
